bisphenol F diglycidyl ether
Gallus gallus, Comparative Toxicogenomics Database, MeSH C423722

Bisphenol F diglycidyl ether results in increased expression of mRNA:
- APOV1, CYP1A4, FGF19, VTG2 (PMID 33683738)

Bisphenol F diglycidyl ether results in decreased expression of mRNA:
- AVD, IGF1, THRSP (PMID 33683738)

Effects on cell and tissue processes:
- bisphenol F diglycidyl ether results in increased positive regulation of cell death, in Liver, Hepatocytes (PMID 33683738)
